Regulon: RbsR regulon
Species: Desulfovibrio salexigens DSM 2638
Database: RegPrecise 3
Biological process: Ribose utilization
Effector: Ribose
Regulator family: LacI
Regulator locus tag: Desal_2548
Regulog: RbsR - Desulfovibrionales
Regulator type: Transcription factor
Regulation mode: repressor
Size: 6 genes in 1 operons
Method: comparative genomics reconstruction; positions are relative to the first gene's start codon

Regulated operons:
- rbsD-rbsA-rbsC-rbsB-rbsK-rbsR. Site: TTGCGCAAACGTTTCGATGA at -76 (score 4.5). Genes: rbsD (Desal_2553): D-ribose pyranase (D-ribose mutarotase) (EC 5.5.1.n1); rbsA (Desal_2552): Ribose ABC transport system, ATP-binding protein RbsA (TC 3.A.1.2.1); rbsC (Desal_2551): Ribose ABC transport system, permease protein RbsC (TC 3.A.1.2.1); rbsB (Desal_2550): Ribose ABC transport system, periplasmic ribose-binding protein RbsB (TC 3.A.1.2.1); rbsK (Desal_2549): Ribokinase (EC 2.7.1.15); rbsR (Desal_2548): Transcriptional repressor of ribose utilization, LacI family.
